Organism: Mus musculus
Source: PhosphoSitePlus regulatory sites

Modified sites with a known effect (1):
- S167 phosphorylation: IVVMKKIsGRFSP__ | domain Podoplanin | process: cytoskeletal reorganization | note: contraction | PMID 25341788

Protein: Pdpn (podoplanin)
Protein type: Membrane protein, integral
UniProt: Q62011
